MNXR122355: RXN-8522.c

Reaction: neoabietadienal + O2 + NADPH = NADP(+) + neoabietic acid + H2O
Mass and charge balanced.
EC numbers: 1.14.13; 1.14.13.-

The same reaction in each source database:
- MetaCyc RXN-8522: neoabietadienal + NADPH + dioxygen => neoabietic acid + NADP+ + H2O
- ModelSEED rxn24979 (RXN-8522.c): NADPH + O2 + neoabietadienal = H2O + NADP + Neoabietic acid
